Regulon: HutC regulon
Species: Variovorax paradoxus S110
Database: RegPrecise 3
Biological process: Histidine utilization
Effector: cis-Urocanic acid
Regulator family: GntR/Others
Regulator locus tag: Vapar_0157
Regulog: HutC - Comamonadaceae
Regulator type: Transcription factor
Regulation mode: repressor
Size: 13 genes in 2 operons
Method: comparative genomics reconstruction; positions are relative to the first gene's start codon

Regulated operons:
- hisX-hisY-hisZ-hutC. Sites: CTTCCTGTATAGACAGCAAT at -176 (score 5.1); TATCCTGTATATACAAGTTG at -110 (score 5.7). Genes: hisX (Vapar_0154): Putative histidine ABC transporter, periplasmic substrate-binding protein; hisY (Vapar_0155): Putative histidine ABC transporter, permease protein; hisZ (Vapar_0156): Putative histidine ABC transporter, ATP-binding protein; hutC (Vapar_0157): Histidine utilization repressor, GntR family.
- hutH-hutU-COG1414-COG834 (HisJ)-COG765 (HisM)-hutD-hutI-hutF-hutG. Site: CTACTTGTATAGACAGGTTC at -22 (score 5.6). Genes: hutH (Vapar_0158): Histidine ammonia-lyase (EC 4.3.1.3); hutU (Vapar_0159): Urocanate hydratase (EC 4.2.1.49); COG1414 (Vapar_0160): Transcriptional regulator, IclR family; COG834 (HisJ) (Vapar_0161): ABC amino acid transporter, periplasmic binding protein; COG765 (HisM) (Vapar_0162): ABC amino acid transporter, permease component; hutD (Vapar_0163): Conserved hypothetical protein related to histidine degradation; hutI (Vapar_0164): Imidazolonepropionase (EC 3.5.2.7); hutF (Vapar_0165): Formiminoglutamic iminohydrolase (EC 3.5.3.13); hutG (Vapar_0166): N-formylglutamate deformylase (EC 3.5.1.68).
